Organism: Plasmodium falciparum 3D7
Source: Malaria Parasite Metabolic Pathways (MPMP)

Roles in the map and the genes that fill them:
- PF3D7_0510500: topoisomerase I
- PF3D7_1433500
- PF3D7_1217100: meiotic recombination protein SPO11, putative
- PF3D7_1347100: DNA topoisomerase 3
- PF3D7_0409600: replication protein A1, large subunit
- PF3D7_0904800: replication protein A1, small fragment
- PF3D7_0219600: replication factor c subunit 1
- PF3D7_0218000
- PF3D7_1463200: replication factor C subunit 3, putative
- PF3D7_1241700: replication factor C subunit 4, putative
- PF3D7_1111100
- PF3D7_0926900: replication termination factor, putative
- PF3D7_1357500: DNA helicase, putative
- PF3D7_0818700: DNA helicase, putative
- PF3D7_0216000
- PF3D7_0918600: ATP-dependent DNA helicase Q1; bloom protein homolog
- PF3D7_0604600
- PF3D7_1106700
- PF3D7_1362200: RuvB-like helicase 3
- PF3D7_1429900: ADP-dependent DNA helicase RecQ
- PF3D7_0514100: ATP-dependent DNA helicase UvrD
- PF3D7_1211300: DNA helicase MCM8, putative
- PF3D7_0416300
- PF3D7_1216900: DNA-binding chaperone, putative
- PF3D7_0508800
- PF3D7_0520400: single-stranded DNA-binding protein, putative
- PF3D7_1146600: ooocyst rupture protein 1, putative
- PF3D7_1449400: crossover junction endonuclease MUS81, putative
- PF3D7_0910900: DNA primase large subunit, putative
- PF3D7_1438700: DNA primase small subunit
- PF3D7_0411900: DNA polymerase alpha
- PF3D7_1463300: DNA polymerase alpha subunit B, putative
- PF3D7_1017000: DNA polymerase delta catalytic subunit
- PF3D7_0630300: DNA polymerase epsilon catalytic subunit A, putative
- PF3D7_0308000: DNA polymerase delta small subunit, putative
- PF3D7_1037000: DNA polymerase zeta catalytic subunit, putative
- PF3D7_0910500
- PF3D7_1425400: DEAD/DEAH box helicase, putative
- PF3D7_0625300
- PF3D7_1304100: DNA ligase I
- PF3D7_0908000: plasma membrane protein 1, putative
- PF3D7_0107800: double-strand break repair protein MRE11
- PF3D7_1368800: DNA repair endonuclease XPF, putative
- PF3D7_0206000: DNA repair protein RAD2, putative
- PF3D7_0305600
- PF3D7_0623900: ribonuclease H2 subunit A, putative
- PF3D7_0505500: DNA mismatch repair protein MSH6, putative
- PF3D7_1011700: DNA repair protein RAD23, putative
- PF3D7_0605800
- PF3D7_0803400
- PF3D7_1250800: DNA repair protein rhp16, putative
- PF3D7_0726300: DNA mismatch repair protein PMS1, putative
- PF3D7_1117800: DNA mismatch repair protein MLH
- PF3D7_1427500: DNA mismatch repair protein MSH2, putative
- PF3D7_0809700
- PF3D7_1106000: RuvB-like helicase 2
- PF3D7_1408400: FANCJ-like helicase, putative
- PF3D7_0934100
- PF3D7_0513600
- PF3D7_1415000: uracil-DNA glycosylase
- PF3D7_0917100: N-glycosylase/DNA lyase, putative
- PF3D7_1467100: DNA-3-methyladenine glycosylase, putative
- PF3D7_0914800: GINS complex subunit Psf3, putative
- PF3D7_0317400: DNA replication complex gins protein, putative
- PF3D7_0912500: sap domain-containing protein
- PF3D7_1333400: ammecr1 domain-containing protein, putative

This is the pathway Genes coding for enzymes/proteins involved in DNA replication

Category: Genetic Information Processing > Replication
